TRNA modification in Acidovorax sp. (strain JS42)

Class: tRNA modification

Member: tRNA-cytidine(32) 2-sulfurtransferase, gene ttcA (Ajs_0494), UniProt A1W3C0, EC 2.8.1.-
  cytidine(32) in tRNA + S-sulfanyl-L-cysteinyl-[cysteine desulfurase] + AH2 + ATP => 2-thiocytidine(32) in tRNA + L-cysteinyl-[cysteine desulfurase] + A + AMP + diphosphate + H(+) [RHEA:57048]
  Cofactors: Mg(2+), [4Fe-4S] cluster
  Location: Cytoplasm
  Function: Catalyzes the ATP-dependent 2-thiolation of cytidine in position 32 of tRNA, to form 2-thiocytidine (s(2)C32). The sulfur atoms are provided by the cysteine/cysteine desulfurase (IscS) system.
  Evidence for the pathway: by sequence model
